Pathway figure: Therapeutic intervention to improve vascular health, especially in patients on cancer therapeutics with an inhibitory effect on the VEGF signaling pathway
Paper: Common Vascular Toxicities of Cancer Therapies. Joerg Herrmann. Cardiol Clin. ;37(4):365-384. PMC6995033, F3

Caption: Therapeutic intervention to improve vascular health, especially in patients on cancer therapeutics with an inhibitory effect on the VEGF signaling pathway. From Touyz RM, Herrmann SMS, Herrmann J. Vascular toxicities with VEGF inhibitor therapies-focus on hypertension and arterial thrombotic events. J Am Soc Hypertens. 2018;12(6):409–425; with permission.
